A KEGG module

## Reaction steps
1) Violaxanthin => Antheraxanthin. Violaxanthin + Ascorbate <=> Antheraxanthin + Dehydroascorbate + H2O (R07178, EC 1.23.5.1); catalysed by violaxanthin de-epoxidase (VDE, NPQ1, K09839). Genes: Arabidopsis NPQ1.
2) Antheraxanthin => Zeaxanthin. Antheraxanthin + Ascorbate <=> Zeaxanthin + Dehydroascorbate + H2O (R07179, EC 1.23.5.1); catalysed by violaxanthin de-epoxidase (VDE, NPQ1, K09839). Genes: Arabidopsis NPQ1.
3) Zeaxanthin => Antheraxanthin. Zeaxanthin + 2 Reduced ferredoxin + 2 H+ + Oxygen <=> Antheraxanthin + 2 Oxidized ferredoxin + H2O (R06946, EC 1.14.15.21); catalysed by zeaxanthin epoxidase (ZEP, ABA1, K09838). Genes: Arabidopsis ABA1.
4) Antheraxanthin => Violaxanthin. Antheraxanthin + 2 Reduced ferredoxin + 2 H+ + Oxygen <=> Violaxanthin + 2 Oxidized ferredoxin + H2O (R06947, EC 1.14.15.21); catalysed by zeaxanthin epoxidase (ZEP, ABA1, K09838). Genes: Arabidopsis ABA1.

## Required orthologs, block by block
1) violaxanthin de-epoxidase (VDE, NPQ1, K09839)
2) zeaxanthin epoxidase (ZEP, ABA1, K09838)

## Logical definition
K09839 K09838

The module described above: Xanthophyll cycle
KEGG module M01046
Type: Pathway module

## Pathways
  Carotenoid biosynthesis (map00906)
  Metabolic pathways (map01100)
  Biosynthesis of secondary metabolites (map01110)
